Resistance Mutations to BTK Inhibitors Originate From the NFKB but Not From the PI3K-RAS-MAPK Arm of the B Cell Receptor Signaling Pathway
Resistance Mutations to BTK Inhibitors Originate From the NF-κB but Not From the PI3K-RAS-MAPK Arm of the B Cell Receptor Signaling Pathway. C. I. Edvard Smith, et al. Front Immunol. 2021;12:689472. PMC8222783, F1

The B cell receptor (BCR) signaling pathway and the effect of kinase inhibitors. The BCR pathway trifurcates into, from left, NF-κB, NFAT and AP-1 signaling. The AP-1 pathway is believed to be connected to the BCR through LYN, SYK and ZAP70 (not depicted). Filled protein symbols correspond to Gain-of-Function (GoF) drug resistance mutations. BTK inhibitors (BTKi) and p110δ inhibitors (p110δi) are marked with yellow background. The MYD88 L265P GoF mutation found in 95% of WM patients, and also in ABC-type DLBCL, and in some CLL patients induces an activated endolysosome containing TLR9 and the BCR. proteins affected by BTKi, proteins affected by p110δi.

Text mining of the figure suggests these Homo sapiens genes: FYN, SYK, BCL10, CARD11, CD79B, CD79A, LYN, BLK, BCR, MALT1, TLR9, BLNK, PLCG2, MYD88, BTK, IRAK4, TRAF6, ITPKB, CD19, NRAS, KRAS, BRAF, GNB1, MTOR
